Text mining of the figure suggests these Homo sapiens genes: DCC, FLRT3, ROBO1, NELL2, ROBO3, ROBO2, SRC

Caption: Roles of Slit/Robo in neurocyte navigation. Robo receptors can interact with other receptors, such as FLRT3, DCC, and NELL2, and form homodimers and/or heterodimers to elicit their functions in different contexts.
Paper: The Role of the Slit/Robo Signaling Pathway. Mingfu Tong, et al. J Cancer. 2019;10(12):2694-2705. PMC6584916, Figure 6
Pathway figure: Roles of Slit/Robo in neurocyte navigation
